MNXR184422: atrazine chlorohydrolase

Reaction: atrazine + H2O = chloride
Not balanced or not checked.
EC numbers: 3.8.1.8 (atrazine chlorohydrolase)

The same reaction in each source database:
- ModelSEED rxn42106: H2O + Atrazine = H+ + Cl-
